Glycolysis/Gluconeogenesis in Escherichia coli HS
Subsystem of iEcHS_1320, a genome-scale metabolic model of Escherichia coli HS. It holds 22 reactions and 32 genes.

- D-Glycerate 2-phosphate <=> H2O + Phosphoenolpyruvate in the cytosol. Enolase (EC 4.2.1.11), encoded by eno [EcHS_A2923].
- ADP + H+ + Phosphoenolpyruvate => ATP + Pyruvate in the cytosol. Pyruvate kinase (EC 2.7.1.40), encoded by pykA [EcHS_A1947] or pykF [EcHS_A1757].
- CoA + NAD+ + Pyruvate => Acetyl-CoA + CO2 + NADH in the cytosol. Pyruvate dehydrogenase (EC 1.8.1.4, 1.2.1.51, 1.2.4.1, 2.3.1.12), encoded by aceE [EcHS_A0118] and aceF [EcHS_A0119] and lpdA [EcHS_A0120].
- ATP + H2O + Pyruvate => AMP + 2 H+ + Phosphoenolpyruvate + Phosphate in the cytosol. Phosphoenolpyruvate synthase (EC 2.7.9.2), encoded by ppsA [EcHS_A1781].
- D-Glucose 1-phosphate + H2O => D-Glucose + Phosphate in the periplasm. Glucose-1-phosphatase (EC 3.1.3.10), encoded by agp [EcHS_A1115].
- D-Glycerate 2-phosphate <=> 3-Phospho-D-glycerate in the cytosol. Phosphoglycerate mutase (EC 5.4.2.1, 5.4.2.11, 5.4.2.12), encoded by gpmI [EcHS_A3824] or EcHS_A4631 or gpmA [EcHS_A0809].
- 3-Phospho-D-glycerate + ATP <=> 3-Phospho-D-glyceroyl phosphate + ADP in the cytosol. Phosphoglycerate kinase (EC 2.7.2.3), encoded by pgk [EcHS_A3084].
- Glyceraldehyde 3-phosphate + NAD+ + Phosphate <=> 3-Phospho-D-glyceroyl phosphate + H+ + NADH in the cytosol. Glyceraldehyde-3-phosphate dehydrogenase (EC 1.2.1.12, 1.2.1.59), encoded by gapA [EcHS_A1864].
- D-Fructose 6-phosphate <=> Dihydroxyacetone + Glyceraldehyde 3-phosphate in the cytosol. Fructose 6-phosphate aldolase (EC 4.1.2), encoded by fsaA [EcHS_A0883] or fsaB [EcHS_A4181].
- D-Fructose 1,6-bisphosphate <=> Dihydroxyacetone phosphate + Glyceraldehyde 3-phosphate in the cytosol. Fructose-bisphosphate aldolase (EC 4.1.2.13), encoded by fbaB [EcHS_A2233] or EcHS_A1857 or fbaA [EcHS_A3083].
- Dihydroxyacetone phosphate <=> Glyceraldehyde 3-phosphate in the cytosol. Triose-phosphate isomerase (EC 5.3.1.1), encoded by tpiA [EcHS_A4150].
- D-Fructose 1,6-bisphosphate + H2O => D-Fructose 6-phosphate + Phosphate in the cytosol. Fructose-bisphosphatase (EC 3.1.3.11), encoded by glpX1 [EcHS_A4156] or fbp [EcHS_A4485] or glpX2 [EcHS_A3088].
- ATP + D-Fructose 6-phosphate => ADP + D-Fructose 1,6-bisphosphate + H+ in the cytosol. Phosphofructokinase (EC 2.7.1.11), encoded by pfkA [EcHS_A4146] or pfkB [EcHS_A1804].
- D-Glucose 6-phosphate <=> D-Fructose 6-phosphate in the cytosol. Glucose-6-phosphate isomerase (EC 5.3.1.9), encoded by pgi [EcHS_A4264].
- Glycogen => Branching glycogen in the cytosol. 1,4-alpha-glucan branching enzyme (glycogen -> bglycogen) (EC 2.4.1.18), encoded by glgB [EcHS_A3632].
- Branching glycogen + Phosphate => D-Glucose 1-phosphate in the cytosol. Glycogen phosphorylase (EC 2.4.1.1), encoded by malP [EcHS_A3615].
- ATP + D-Glucose 1-phosphate + H+ => ADPglucose + Diphosphate in the cytosol. Glucose-1-phosphate adenylyltransferase (EC 2.7.7.27), encoded by glgC [EcHS_A3630].
- ADPglucose => ADP + Glycogen + H+ in the cytosol. Glycogen synthase (ADPGlc) (EC 2.4.1.21), encoded by glgA [EcHS_A3629].
- Glycogen + Phosphate => D-Glucose 1-phosphate in the cytosol. Glycogen phosphorylase, encoded by malP [EcHS_A3615].
- Branching glycogen => Glycogen in the cytosol. Glycogen debranching enzyme (bglycogen -> glycogen) (EC 2.4.1.18), encoded by glgX [EcHS_A3631].
- ATP + D-Glucose => ADP + D-Glucose 6-phosphate + H+ in the cytosol. Hexokinase (D-glucose:ATP) (EC 2.7.1.1, 2.7.1.2), encoded by glk [EcHS_A2525].
- D-Glucose 6-phosphate + H2O => D-Glucose + Phosphate in the cytosol. Glucose-6-phosphate phosphatase (EC 3.1.3.9, 3.1.3.58), encoded by supH [EcHS_A0880].